# 7-Carboxy-4-methyl-5-oxoheptanoyl-CoA + Acceptor <=> (2E)-7-Carboxy-4-methyl-5-oxohept-2-enoyl-CoA + Reduced acceptor
KEGG reaction R13484

## Equation
7-Carboxy-4-methyl-5-oxoheptanoyl-CoA + Acceptor <=> (2E)-7-Carboxy-4-methyl-5-oxohept-2-enoyl-CoA + Reduced acceptor

## Compounds
- Acceptor (C00028)
- Reduced acceptor (C00030)
- 7-Carboxy-4-methyl-5-oxoheptanoyl-CoA (C23022)
- (2E)-7-Carboxy-4-methyl-5-oxohept-2-enoyl-CoA (C23023, C30H46N7O20P3S)

## Pathways
- Steroid degradation (map00984)

## Enzymes
- (EC 1.3.99.-)

## Orthologs
- acyl-CoA dehydrogenase (scdM1, fadE31, K28230)
- acyl-CoA dehydrogenase (scdM2, fadE32, K28231)

## Comment
- acyl-CoA dehydrogenase

## References
- Horinouchi M and Hayashi T. Identification of "missing links" in C- and D-ring cleavage of steroids by  Comamonas testosteroni TA441. Appl Environ Microbiol 89:e0105023 (2023) PMID:37815342
